Roles of intestinal epithelial cells (IEC) autophagy in the prevention of inflammatory bowel disease (IBD)
Impact of Paneth Cell Autophagy on Inflammatory Bowel Disease. Shu-Ling Wang, et al. Front Immunol. 2018;9:693. PMC5895641, F1

Schematic illustration of roles of intestinal epithelial cells (IEC) autophagy in the prevention of inflammatory bowel disease (IBD). Autophagy process in IECs is induced under inflammation- or immune-related challenge by the formation of the double-membrane autophagosomes. The integrity of autophagosomes and lysosomes leads to the formation of the single-membrane autolysosomes, functioning in degrading and recycling misfolded proteins, or dysfunctional organelles, thus contributing to cellular protection. The Class III-PI3K-Beclin-1 signaling pathway, led to the formation of Class III complex (Beclin-1-Atg14-vacuolar protein sorting(VPS)15-VPS34 complex) is the major inductive pathway to autophagy process, while the Class I-PI3K-mammalian target of rapamycin signaling pathway led to the inhibitory effects on autophagy process. The induction of autophagy protects IECs under stress through the degradation of various kinds of the damage-associated molecular pattern molecules and suppression of stress reaction.
